Flavonoid biosynthesis in an unnamed organism
Subsystem of iRhto1108C (BioModels MODEL2408140001), a genome-scale metabolic model of an unnamed organism. It holds 1 reaction and 2 genes.
The model assigns no subsystems; reactions are grouped by the KEGG pathway of their KEGG reaction, so a group may be only a fragment of its pathway.

1. caffeoyl-CoA O-methyltransferase, EC 2.1.1.104
   S-adenosyl-L-methionine + caffeoyl-CoA -> S-adenosyl-L-homocysteine + feruloyl-CoA + H+  (cytoplasm)
   Genes: rt5076 or rt5077